conserved hypothetical protein (PA4753); also called yhbY

Organism: Pseudomonas aeruginosa PAO1
Location: Cytoplasmic
Specific function: RNA binding